# Maltose + H2O <=> 2 alpha-D-Glucose
KEGG reaction R06084

[Equation]
Maltose + H2O <=> 2 alpha-D-Glucose

[Compounds]
- H2O (C00001, H2O)
- alpha-D-Glucose (C00267, C6H12O6)

[Enzymes]
- alpha-glucosidase (EC 3.2.1.20)

[Comment]
- Same as: R00028
